Proposed metabotropic signaling cascade of GluN2B that mediates ERK activation
Structure-Activity Relationship of NMDA Receptor Ligands and Their Activities on the ERK Activation through Metabotropic Signaling Pathway. Dooti Kundu, et al. Biomol Ther (Seoul). 2025 Mar 1;33(2). PMC11893489, F3

A proposed metabotropic signaling cascade of GluN2B that mediates ERK activation. Upon agonistic NMDA-R activation, Src family kinases phosphorylate specific tyrosine residues on the carboxyl terminal tail of GluN2B, including Y1252, Y1336, and Y1472. These phosphorylated tyrosines create docking sites for SH2 domain-containing proteins such as PLCγ and PI3K. Through these protein-protein interactions, GluN2B serves as a scaffold that orchestrates multiple signaling cascades converging on ERK activation. Direct signaling events are indicated by solid arrows, while indirect signaling relationships are shown with dotted arrows. The blue dotted arrows specifically denote calcium-dependent signaling pathways. Src, Rous Sarcoma Oncogene; PI3K, Phosphoinositide 3-Kinase; PLC, Phospholipase C; CaMKII, Calcium/Calmodulin-Dependent Protein Kinase II; PKC, Protein Kinase C; ERK, Extracellular Signal-Regulated Kinase

Candidate Homo sapiens genes, from OCR of the figure and alias matching: GRIN2B, SRC, FGR, FYN, YES1, PIK3CA, PIK3CB, PIK3CD, PIK3CG, PIK3R3, PIK3R4, PIK3R5, PIK3R6, PIK3R1, PIK3R2, PLCG1, PLCG2, CAMK2G, PRRT2, PRKCA, PRKCB, PRKCD, PRKCE, PRKCG, PRKCH, PRKCI, PRKCQ, PRKCZ, PRKD3, EPHB2, MAPK1, MAPK3
